Organism: Homo sapiens
EC: 2.4.2.-
Location: Cytoplasmic
General function: Involved in NAD+ ADP-ribosyltransferase activity
Specific function: Poly [ADP-ribose] polymerase using NAD(+) as a substrate to transfer ADP-ribose onto glutamic acid residues of a protein acceptor; repeated rounds of ADP-ribosylation leads to the formation of poly(ADPribose) chains on the protein, thereby altering the function of the target protein. May play a role in the adaptative response to chemical exposure (TCDD) and thereby mediates certain effects of the chemicals (By similarity).
Domains: PARP (PF00644)

Reactions
NAD+(ADP-D-ribosyl)(n)-acceptor = Niacinamide + (ADP-D-ribosyl)(n + 1)-acceptor (experimental data)

Associated metabolites
NAD; Niacinamide

Gene Ontology
Biological process: post-embryonic development; hemopoiesis; androgen metabolic process; kidney development; face morphogenesis; palate development; nitrogen compound metabolic process; estrogen metabolic process; skeletal system morphogenesis; protein ADP-ribosylation; female gonad development; multicellular organismal metabolic process; platelet-derived growth factor receptor signaling pathway; smooth muscle tissue development; vasculogenesis
Function: ion binding; cation binding; metal ion binding; binding; catalytic activity; transition metal ion binding; zinc ion binding; transferase activity; nucleic acid binding; transferase activity, transferring glycosyl groups; transferase activity, transferring pentosyl groups; nad+ adp-ribosyltransferase activity
Molecular function: metal ion binding; zinc ion binding; nucleic acid binding; NAD+ ADP-ribosyltransferase activity

References
PMID 15489334, PMID 17974005, PMID 12851707

Protein: TCDD-inducible poly [ADP-ribose] polymerase (gene TIPARP, UniProt Q7Z3E1, HMDBP08876, locus 3q25.31); also called PARP-7, Poly [ADP-ribose] polymerase 7, ADP-ribosyltransferase diphtheria toxin-like 14, ARTD14